RHEA:33539: ergosteryl ester + H2O = ergosterol + a carboxylate + H(+)

Left side:
- ergosteryl ester: CHEBI:52320; formula C29H43O2R, charge 0; SMILES [1*]C(=O)O[C@H]1CC[C@@]2(C)C(=CC=C3[C@@H]4CC[C@H]([C@H](C)/C=C/[C@H](C)C(C)C)[C@@]4(C)CC[C@@H]32)C1
- H2O [water]: CHEBI:15377; formula H2O, charge 0; SMILES O
Right side:
- ergosterol: CHEBI:16933; formula C28H44O, charge 0; SMILES CC(C)[C@@H](C)/C=C/[C@@H](C)[C@H]1CC[C@H]2C3=CC=C4C[C@@H](O)CC[C@]4(C)[C@H]3CC[C@]12C
- a carboxylate [carboxylic acid anion]: CHEBI:29067; formula CO2R, charge -1; SMILES [1*]C(=O)[O-]
- H(+) [hydron]: CHEBI:15378; formula H, charge 1; SMILES [H+]
Reaction SMILES (left to right): [1*]C(=O)O[C@H]1CC[C@@]2(C)/C(=C\C=C3\[C@]4([H])CC[C@]([H])([C@H](C)/C=C/[C@H](C)C(C)C)[C@@]4(C)CC[C@@]32[H])C1.[H]O[H]>>[H][C@@]12CC[C@]([H])([C@H](C)/C=C/[C@H](C)C(C)C)[C@@]1(C)CC[C@@]1([H])/C2=C\C=C2\C[C@@H](O)CC[C@@]21C.[1*]C(=O)[O-].[H+]
Status: approved, chemically balanced.

Literature: PMID:16835446
